RABGGTA (Rab geranylgeranyltransferase, alpha subunit)
Signalling relations curated in SPIKE. Organism: Homo sapiens.

Upstream: TP53 activates (+) RABGGTA by transcription regulation. Automated transfer [Riley 2008, PMID 18431400]